Transport systems of one family in the Transporter Classification Database (Auxiliary transport proteins).

Protein: KAI4016914.1

Together, these records describe Family 8.A.260 (TC 8.A.260).